Pathway figure: Trehalose metabolism
Paper: Using Gene Essentiality and Synthetic Lethality Information to Correct Yeast and CHO Cell Genome-Scale Models. Ratul Chowdhury, et al. Metabolites. 2015 Dec;5(4):536-570. PMC4693185, F3

Caption: Trehalose metabolism. (a). Trehalose biosynthetic pathway with essential reactions marked with a red cross. (b). GPR modification revealing that TPS1 gene is only essential for the associated reactions in minimal glucose medium. Old GPR is shown on the left and new GPR on the right.
